Tegafur
Homo sapiens, Comparative Toxicogenomics Database, MeSH D005641

Interactions in context:
- CDA gene polymorphism affects the susceptibility to Tegafur (PMID 18537153)
- CYP2A6 gene polymorphism affects the metabolism of Tegafur (PMID 18212800)
- CYP2A6 protein affects the metabolism of and results in increased activity of Tegafur (PMID 15980104)
- CYP2A6 protein mutant form affects the metabolism of Tegafur (PMID 15980104)
- CYP2A6 protein mutant form results in decreased activity of Tegafur (PMID 15980104)
- CYP2A6 protein results in increased metabolism of Tegafur (PMID 11376561, 12172220, 18212800)
- CYP2A6 protein results in increased susceptibility to Tegafur (PMID 11376561)
- DPYD gene polymorphism affects the susceptibility to Tegafur (PMID 18537153)
- Tegafur inhibits the reaction [SLC22A2 protein results in increased uptake of 4-(4-dimethylaminostyryl)-1-methylpyridinium] (PMID 21599003)
- TP53 protein affects the susceptibility to Tegafur (PMID 15182437)
- TP53 protein affects the susceptibility to [Uracil co-treated with Tegafur] (PMID 15182437)
- TYMS promoter polymorphism affects the susceptibility to Tegafur (PMID 16617381)
